Reaction: S-methyl-5'-thioadenosine (MNXM1101977) + N(4)-bis(aminopropyl)spermidine (MNXM145866) + H(+) (MNXM1) = S-adenosyl 3-(methylsulfanyl)propylamine (MNXM1103325) + N(4)-aminopropylspermidine (MNXM145865)
Mass and charge balanced.
Compounds:
- S-methyl-5'-thioadenosine (MNXM1101977; chebi:17509), C11H15N5O3S, charge 0, SMILES CSC[C@H]1O[C@@H](N2C=NC3=C2N=CN=C3N)[C@H](O)[C@@H]1O
- N(4)-bis(aminopropyl)spermidine (MNXM145866; chebi:82771), C13H38N5, charge 5, SMILES [NH3+]CCCC[N+](CCC[NH3+])(CCC[NH3+])CCC[NH3+]
- H(+) (MNXM1; mnx:PROTON), H, charge 1, SMILES [H+]
- S-adenosyl 3-(methylsulfanyl)propylamine (MNXM1103325; chebi:57443), C14H24N6O3S, charge 2, SMILES C[S+](CCC[NH3+])C[C@H]1O[C@@H](N2C=NC3=C(N)N=CN=C32)[C@H](O)[C@@H]1O
- N(4)-aminopropylspermidine (MNXM145865; chebi:82770), C10H30N4, charge 4, SMILES [NH3+]CCCC[NH+](CCC[NH3+])CCC[NH3+]

The same reaction in each source database:
- KEGG: S-Adenosylmethioninamine + N4-Aminopropylspermidine <=> 5'-Methylthioadenosine + N4-Bis(aminopropyl)spermidine
- MetaCyc: S-adenosyl 3-(methylsulfanyl)propylamine + N4-aminopropylspermidine => S-methyl-5'-thioadenosine + N4-bis(aminopropyl)spermidine + H+
- Rhea: N(4)-aminopropylspermidine + S-adenosyl 3-(methylsulfanyl)propylamine = N(4)-bis(aminopropyl)spermidine + S-methyl-5'-thioadenosine + H(+)
- ModelSEED: S-Adenosylmethioninamine + N4-aminopropylspermidine = 5-Methylthioadenosine + N4-bis(aminopropyl)spermidine

Names: S-adenosyl 3-(methylsulfanyl)propylamine:N4-aminopropylspermidine 3-aminopropyltransferase [N4-bis(aminopropyl)spermidine synthesizing]; N(4)-bis(aminopropyl)spermidine synthase
EC numbers: 2.5.1.128 (N(4)-bis(aminopropyl)spermidine synthase)
Source identifiers: KEGG R11160, MetaCyc RXN-15865, Rhea 42872, ModelSEED rxn46824
MetaNetX MNXR114459
